STK3: pathway-derived functional interactions
Reactome functional interaction network. Organism: Homo sapiens.

STK3 acts on [catalysis] LATS1, LATS2, MOB1A, MOB1B.
STK3 is acted on by [catalysis] CASP3.
STK3 is functionally linked, without direction, to [same complex] SAV1.